Activated unfolded protein response pathway predicted by Ingenuity Pathway Analysis
Leukocyte mRNA sequencing reveals unfolded protein response activation in severe heat stroke in Japan. Yusuke Nomura, et al. Front Cell Dev Biol. 2025 Nov 27;13(NA). PMC12695859, F4

The activated unfolded protein response pathway predicted by Ingenuity Pathway Analysis. mRNAs with |log2 fold change| > 1 and false discovery rate < 0.1 were included in the pathway

Candidate Homo sapiens genes, from OCR of the figure and alias matching: SCAP, HSPA5, EIF2A, EIF2AK3, XBP1, PPP1R15A, DNAJC3, MAP2K7, ATF6, ATF4, NFE2L2, MAPK8, CALR, CANX, HSP90B1, EDEM1, BCL2, AMFR, CD82, SEL1L, OS9, CP, HSPH1
